MNXR109378: S-adenosyl-L-methionine:[RbcL]-L-lysine N6-methyltransferase

Reaction: 3 S-adenosyl-L-homocysteine (MNXM1102167) + 2 H(+) (MNXM1) + [Ribulose-1,5-bisphosphate carboxylase]-N6,N6,N6-trimethyl-L-lysine (MNXM738970) = 3 S-adenosyl-L-methionine (MNXM1363767) + [Ribulose-1,5-bisphosphate carboxylase]-L-lysine (MNXM96164)
Mass and charge balanced.
Compounds:
- S-adenosyl-L-homocysteine (MNXM1102167; chebi:57856), C14H20N6O5S, charge 0, SMILES NC1=NC=NC2=C1N=CN2[C@@H]1O[C@H](CSCC[C@H]([NH3+])C(=O)[O-])[C@@H](O)[C@H]1O
- H(+) (MNXM1; mnx:PROTON), H, charge 1, SMILES [H+]
- [Ribulose-1,5-bisphosphate carboxylase]-N6,N6,N6-trimethyl-L-lysine (MNXM738970; keggC:C06404), C10H20N3O2*2, charge 1, SMILES [*]NC(=O)[C@H](CCCC[N+](C)(C)C)NC([*])=O
- S-adenosyl-L-methionine (MNXM1363767; chebi:59789), C15H23N6O5S, charge 1, SMILES C[S+](CC[C@H]([NH3+])C(=O)[O-])C[C@H]1O[C@@H](N2C=NC3=C2N=CN=C3N)[C@H](O)[C@@H]1O
- [Ribulose-1,5-bisphosphate carboxylase]-L-lysine (MNXM96164; keggC:C06403), C7H13N3O2*2, charge 0, SMILES [*]NC(=O)[C@H](CCCCN)NC([*])=O
EC numbers: 2.1.1.127 ([ribulose-bisphosphate carboxylase]-lysine N-methyltransferase)

The same reaction in each source database:
- KEGG R05179 (S-adenosyl-L-methionine:[RbcL]-L-lysine N6-methyltransferase): 3 S-Adenosyl-L-methionine + [Ribulose-1,5-bisphosphate carboxylase]-L-lysine + H+ <=> 3 S-Adenosyl-L-homocysteine + [Ribulose-1,5-bisphosphate carboxylase]-N6,N6,N6-trimethyl-L-lysine
